Lipopolysaccharide Biosynthesis III (SMP0002071, PW002059)

Organism: Escherichia coli
Category: Metabolite Pathway / Metabolic

Description
E. coli lipid A is synthesized on the cytoplasmic surface of the inner membrane. The pathway can start from the fructose 6-phosphate that is either produced in the glycolysis and pyruvate dehydrogenase or be obtained from the interaction with D-fructose interacting with a mannose PTS permease. Fructose 6-phosphate interacts with L-glutamine through a D-fructose-6-phosphate aminotransferase resulting into a L-glutamic acid and a glucosamine 6-phosphate. The latter compound is isomerized through a phosphoglucosamine mutase resulting a glucosamine 1-phosphate. This compound is acetylated, interacting with acetyl-CoA through a bifunctional protein glmU resulting in a Coenzyme A, hydrogen ion and N-acetyl-glucosamine 1-phosphate. This compound interact with UTP and hydrogen ion through the bifunctional protein glmU resulting in a pyrophosphate and a UDP-N-acetylglucosamine. This compound interacts with (3R)-3-hydroxymyristoyl-[acp] through an UDP-N-acetylglucosamine acyltransferase resulting in a holo-[acp] and a UDP-3-O[(3R)-3-hydroxymyristoyl]-N-acetyl-alpha-D-glucosamine. This compound interacts with water through UDP-3-O-acyl-N-acetylglucosamine deacetylase resulting in an acetic acid and UDP-3-O-(3-hydroxymyristoyl)-α-D-glucosamine. The latter compound interacts with (3R)-3-hydroxymyristoyl-[acp] through UDP-3-O-(R-3-hydroxymyristoyl)-glucosamine N-acyltransferase releasing a hydrogen ion, a holo-acp and UDP-2-N,3-O-bis[(3R)-3-hydroxytetradecanoyl]-α-D-glucosamine. The latter compound is hydrolase by interacting with water and a UDP-2,3-diacylglucosamine hydrolase resulting in UMP, hydrogen ion and 2,3-bis[(3R)-3-hydroxymyristoyl]-α-D-glucosaminyl 1-phosphate. This last compound then interacts with a UDP-2-N,3-O-bis[(3R)-3-hydroxytetradecanoyl]-α-D-glucosamine through a lipid A disaccharide synthase resulting in a release of UDP, hydrogen ion and a lipid A disaccharide. The lipid A disaccharide is phosphorylated by an ATP mediated tetraacyldisaccharide 4'-kinase resulting in the release of hydrogen ion and lipid IVA. A D-ribulose 5-phosphate is isomerized with D-arabinose 5-phosphate isomerase 2 to result in a D-arabinose 5-phosphate. This compounds interacts with water and phosphoenolpyruvic acid through a 3-deoxy-D-manno-octulosonate 8-phosphate synthase resulting in the release of phosphate and 3-deoxy-D-manno-octulosonate 8-phosphate. This compound interacts with water through a 3-deoxy-D-manno-octulosonate 8-phosphate phosphatase thus releasing a phosphate and a 3-deoxy-D-manno-octulosonate. The latter compound interacts with CTP through a 3-deoxy-D-manno-octulosonate cytidylyltransferase resulting in a pyrophosphate and CMP-3-deoxy-α-D-manno-octulosonate. CMP-3-deoxy-α-D-manno-octulosonate and lipid IVA interact with each other through a KDO transferase resulting in CMP, hydrogen ion and alpha-Kdo-(2-->6)-lipid IVA. The latter compound reacts with CMP-3-deoxy-α-D-manno-octulosonate through a KDO transferase resulting in a CMP, hydrogen ion, and a a-Kdo-(2->4)-a-Kdo-(2->6)-lipid IVA. The latter compound can either react with a palmitoleoyl-acp through a palmitoleoyl acyltransferase resulting in the release of a holo-acyl carriere protein and a Kdo2-palmitoleoyl-lipid IVa which in turn reacts with a myristoyl-acp through a myristoyl-acp dependent acyltransferase resulting in a release of a holo-acp and a Kdo2-lipid A, cold adapted, or it can interact with a dodecanoyl-[acp] lauroyl acyltransferase resulting in a holo-[acp] and a (KDO)2-(lauroyl)-lipid IVA. The latter compound reacts with a myristoyl-[acp] through a myristoyl-acyl carrier protein (ACP)-dependent acyltransferase resulting in a holo-[acp], (KDO)2-lipid A. The latter compound reacts with ADP-L-glycero-beta-D-manno-heptose through ADP-heptose:LPS heptosyltransferase I resulting hydrogen ion, ADP, heptosyl-KDO2-lipid A. The latter compound interacts with ADP-L-glycero-beta-D-manno-heptose through ADP-heptose:LPS heptosyltransferase II resulting in ADP, hydrogen ion and (heptosyl)2-Kdo2-lipid A. The latter compound UDP-glucose interacts with (heptosyl)2-Kdo2-lipid A resulting in UDP, hydrogen ion and glucosyl-(heptosyl)2-Kdo2-lipid A. Glucosyl-(heptosyl)2-Kdo2-lipid A (Escherichia coli) is phosphorylated through an ATP-mediated lipopolysaccharide core heptose (I) kinase resulting in ADP, hydrogen ion and glucosyl-(heptosyl)2-Kdo2-lipid A-phosphate. The latter compound interacts with ADP-L-glycero-beta-D-manno-heptose through a lipopolysaccharide core heptosyl transferase III resulting in ADP, hydrogen ion, and glucosyl-(heptosyl)3-Kdo2-lipid A-phosphate. The latter compound is phosphorylated through an ATP-driven lipopolysaccharide core heptose (II) kinase resulting in ADP, hydrogen ion and glucosyl-(heptosyl)3-Kdo2-lipid A-bisphosphate. The latter compound interacts with UDP-alpha-D-galactose through a UDP-D-galactose:(glucosyl)lipopolysaccharide-1,6-D-galactosyltransferase resulting in a UDP, a hydrogen ion and a galactosyl-glucosyl-(heptosyl)3-Kdo2-lipid A-bisphosphate. The latter compound interacts with UDP-glucose through a (glucosyl)LPS α-1,3-glucosyltransferase resulting in a hydrogen ion, a UDP and galactosyl-(glucosyl)2-(heptosyl)3-Kdo2-lipid A-bisphosphate. This compound then interacts with UDP-glucose through a UDP-glucose:(glucosyl)LPS α-1,2-glucosyltransferase resulting in UDP, a hydrogen ion and galactosyl-(glucosyl)3-(heptosyl)3-Kdo2-lipid A-bisphosphate. This compound then interacts with ADP-L-glycero-beta-D-manno-heptose through a lipopolysaccharide core biosynthesis; heptosyl transferase IV; probably hexose transferase resulting in a Lipid A-core. A lipid A-core is then exported into the periplasmic space by a lipopolysaccharide ABC transporter. The lipid A-core is then flipped to the outer surface of the inner membrane by the ATP-binding cassette (ABC) transporter, MsbA. An additional integral membrane protein, YhjD, has recently been implicated in LPS export across the IM. The smallest LPS derivative that supports viability in E. coli is lipid IVA. However, it requires mutations in either MsbA or YhjD, to suppress the normally lethal consequence of an incomplete lipid A . Recent studies with deletion mutants implicate the periplasmic protein LptA, the cytosolic protein LptB, and the IM proteins LptC, LptF, and LptG in the subsequent transport of nascent LPS to the outer membrane (OM), where the LptD/LptE complex flips LPS to the outer surface.

Proteins
3-deoxy-D-manno-octulosonic-acid transferase (waaA, P0AC75); Lipopolysaccharide 1,2-glucosyltransferase (waaJ, P27129); Lipid A biosynthesis lauroyl acyltransferase (lpxL, P0ACV0); PTS system mannose-specific EIIAB component (manX, P69797); Bifunctional protein glmU (glmU, P0ACC7); Tetraacyldisaccharide 4'-kinase (lpxK, P27300); Glucosamine--fructose-6-phosphate aminotransferase [isomerizing] (glmS, P17169); Phosphocarrier protein HPr (ptsH, P0AA04); 2-dehydro-3-deoxyphosphooctonate aldolase (kdsA, P0A715); UDP-3-O-[3-hydroxymyristoyl] N-acetylglucosamine deacetylase (lpxC, P0A725); Acyl-[acyl-carrier-protein]--UDP-N-acetylglucosamine O-acyltransferase (lpxA, P0A722); Protein gutQ (gutQ, P17115); Lipopolysaccharide 1,3-galactosyltransferase (waaO, P27128); Lipid A export ATP-binding/permease protein msbA (msbA, P60752); Protein ddg (lpxP, P0ACV2); Mannose permease IID component (manZ, P69805); Mannose permease IIC component (manY, P69801); 3-deoxy-D-manno-octulosonate 8-phosphate phosphatase (kdsC, P0ABZ4); Lipopolysaccharide core biosynthesis protein rfaG (waaG, P25740); Lipopolysaccharide core heptosyltransferase rfaQ (waaQ, P25742); (3R)-3-hydroxymyristoyl-[acp]; Lipopolysaccharide heptosyltransferase 1 (waaC, P24173); Lipopolysaccharide core heptose(I) kinase rfaP (waaP, P25741); ADP-heptose--LPS heptosyltransferase 2 (waaF, P37692); Lipopolysaccharide 1,6-galactosyltransferase (waaB, P27127); Lipopolysaccharide 1,2-N-acetylglucosaminetransferase (waaU, P27242); 3-deoxy-manno-octulosonate cytidylyltransferase (kdsB, P04951); Lipopolysaccharide core heptose(II) kinase rfaY (waaY, P27240); myristoyl-[acp]; dodecanoyl-[acp]; Arabinose 5-phosphate isomerase (kdsD, P45395); UDP-2,3-diacylglucosamine hydrolase (lpxH, P43341); Phosphoglucosamine mutase (glmM, P31120); a palmitoleoyl-[acp]; UDP-3-O-[3-hydroxymyristoyl] glucosamine N-acyltransferase (lpxD, P21645); Lipid-A-disaccharide synthase (lpxB, P10441); Lipid A biosynthesis (KDO)2-(lauroyl)-lipid IVA acyltransferase (lpxM, P24205)

Metabolites
(KDO)2-(lauroyl)-lipid IVA; (KDO)2-lipid A; (heptosyl)2-Kdo2-lipid A; 2,3-bis[(3R)-3-hydroxymyristoyl]-α-D-glucosaminyl 1-phosphate; 3-deoxy-D-manno-octulosonate; 3-deoxy-D-manno-octulosonate 8-phosphate; ADP-L-glycero-β-D-manno-heptose; Acetic acid; Acetyl-CoA; Adenosine diphosphate; Adenosine triphosphate; CMP-3-deoxy-α-D-manno-octulosonate; Coenzyme A; Cytidine monophosphate; Cytidine triphosphate; D-Arabinose 5-phosphate; D-Fructose; D-Ribulose 5-phosphate; Fructose 6-phosphate; Glucosamine 6-phosphate; Glucosamine-1P; Hydrogen Ion; KDO2-(palmitoleoyl)-lipid IVA; KDO2-lipid A, cold adapted; L-Glutamic acid; L-Glutamine; N-Acetyl-glucosamine 1-phosphate; Phosphate; Phosphoenolpyruvic acid; Pyrophosphate; UDP; UDP-2-N,3-O-bis[(3R)-3-hydroxytetradecanoyl]-α-D-glucosamine; UDP-3-O-(3-hydroxymyristoyl)-α-D-glucosamine; UDP-3-O-[(3R)-3-hydroxymyristoyl]-N-acetyl-α-D-glucosamine; UDP-α-D-galactose; Uridine 5'-monophosphate; Uridine diphosphate glucose; Uridine diphosphate-N-acetylglucosamine; Uridine triphosphate; Water; a holo-[acyl-carrier protein]; a-Kdo-(2->4)-a-Kdo-(2->6)-lipid IVA; galactosyl-(glucosyl)2-(heptosyl)3-Kdo2-lipid A-bisphosphate; galactosyl-(glucosyl)3-(heptosyl)3-Kdo2-lipid A-bisphosphate; galactosyl-glucosyl-(heptosyl)3-Kdo2-lipid A-bisphosphate; glucosyl-(heptosyl)2-Kdo2-lipid A; glucosyl-(heptosyl)2-Kdo2-lipid A-phosphate; glucosyl-(heptosyl)3-Kdo2-lipid A-bisphosphate; glucosyl-(heptosyl)3-Kdo2-lipid A-phosphate; heptosyl-Kdo2-lipid A; lipid A disaccharide; lipid A-core; lipid IVA; α-Kdo-(2→6)-lipid IVA

Reactions
1. D-Ribulose 5-phosphate => D-Arabinose 5-phosphate; catalyst: D-arabinose 5-phosphate isomerase (gutQ), D-arabinose 5-phosphate isomerase 2 (kdsD); EC 5.3.1.13
2. Water + Phosphoenolpyruvic acid + D-Arabinose 5-phosphate => 3-deoxy-D-manno-octulosonate 8-phosphate + Phosphate; catalyst: 3-deoxy-D-manno-octulosonate 8-phosphate synthase (kdsA); EC 2.5.1.55
3. 3-deoxy-D-manno-octulosonate 8-phosphate + Water => 3-deoxy-D-manno-octulosonate + Phosphate; catalyst: 3-deoxy-D-manno-octulosonate 8-phosphate phosphatase (kdsC); EC 3.1.3.45
4. 3-deoxy-D-manno-octulosonate + Cytidine triphosphate => CMP-3-deoxy-α-D-manno-octulosonate + Pyrophosphate; catalyst: 3-deoxy-manno-octulosonate cytidylyltransferase (kdsB); EC 2.7.7.38
5. D-Fructose [Periplasmic Space] + HPr - phosphorylated [Cytosol] => HPr [Cytosol] + Fructose 6-phosphate [Cytosol]; catalyst: mannose PTS permease (manY, manZ, manX) in Inner Membrane
6. Fructose 6-phosphate + L-Glutamine => L-Glutamic acid + Glucosamine 6-phosphate; catalyst: D-fructose-6-phosphate aminotransferase (glmS)
7. Glucosamine 6-phosphate <=> Glucosamine-1P; catalyst: Phosphoglucosamine mutase (glmM); EC 5.4.2.10
8. Acetyl-CoA + Glucosamine-1P => N-Acetyl-glucosamine 1-phosphate + Coenzyme A + Hydrogen Ion; catalyst: fused N-acetylglucosamine-1-phosphate uridyltransferase and glucosamine-1-phosphate acetyltransferase (glmU); EC 2.7.7.23
9. N-Acetyl-glucosamine 1-phosphate + Hydrogen Ion + Uridine triphosphate => Uridine diphosphate-N-acetylglucosamine + Pyrophosphate; catalyst: fused N-acetylglucosamine-1-phosphate uridyltransferase and glucosamine-1-phosphate acetyltransferase (glmU)
10. Uridine diphosphate-N-acetylglucosamine + (3R)-3-hydroxymyristoyl-[acp] => a holo-[acyl-carrier protein] + UDP-3-O-[(3R)-3-hydroxymyristoyl]-N-acetyl-α-D-glucosamine; catalyst: Acyl-[acyl-carrier-protein]--UDP-N-acetylglucosamine O-acyltransferase (lpxA); EC 2.3.1.129
11. Water + UDP-3-O-[(3R)-3-hydroxymyristoyl]-N-acetyl-α-D-glucosamine => UDP-3-O-(3-hydroxymyristoyl)-α-D-glucosamine + Acetic acid; catalyst: UDP-3-O-[3-hydroxymyristoyl] N-acetylglucosamine deacetylase (lpxC); EC 3.5.1.-
12. (3R)-3-hydroxymyristoyl-[acp] + UDP-3-O-(3-hydroxymyristoyl)-α-D-glucosamine => a holo-[acyl-carrier protein] + Hydrogen Ion + UDP-2-N,3-O-bis[(3R)-3-hydroxytetradecanoyl]-α-D-glucosamine; catalyst: UDP-3-O-(R-3-hydroxymyristoyl)-glucosamine N-acyltransferase (lpxD); EC 2.3.1.191
13. Water + UDP-2-N,3-O-bis[(3R)-3-hydroxytetradecanoyl]-α-D-glucosamine => Uridine 5'-monophosphate + Hydrogen Ion + 2,3-bis[(3R)-3-hydroxymyristoyl]-α-D-glucosaminyl 1-phosphate; catalyst: UDP-2,3-diacylglucosamine hydrolase (lpxH); EC 3.6.1.54
14. 2,3-bis[(3R)-3-hydroxymyristoyl]-α-D-glucosaminyl 1-phosphate + UDP-2-N,3-O-bis[(3R)-3-hydroxytetradecanoyl]-α-D-glucosamine => UDP + Hydrogen Ion + lipid A disaccharide; catalyst: lipid A disaccharide synthase (lpxB); EC 2.4.1.182
15. lipid A disaccharide + Adenosine triphosphate => lipid IVA + Adenosine diphosphate + Hydrogen Ion; catalyst: Tetraacyldisaccharide 4'-kinase (lpxK); EC 2.7.1.130
16. lipid IVA + CMP-3-deoxy-α-D-manno-octulosonate => Cytidine monophosphate + Hydrogen Ion + α-Kdo-(2→6)-lipid IVA; catalyst: 3-deoxy-D-manno-octulosonic-acid transferase (waaA); EC 2.4.99.12
17. CMP-3-deoxy-α-D-manno-octulosonate + α-Kdo-(2→6)-lipid IVA => Cytidine monophosphate + Hydrogen Ion + a-Kdo-(2->4)-a-Kdo-(2->6)-lipid IVA; catalyst: 3-deoxy-D-manno-octulosonic-acid transferase (waaA)
18. dodecanoyl-[acp] + a-Kdo-(2->4)-a-Kdo-(2->6)-lipid IVA => a holo-[acyl-carrier protein] + (KDO)2-(lauroyl)-lipid IVA; catalyst: Lipid A biosynthesis lauroyl acyltransferase (lpxL); EC 2.3.1.-
19. (KDO)2-(lauroyl)-lipid IVA + myristoyl-[acp] => (KDO)2-lipid A + a holo-[acyl-carrier protein]; catalyst: Lipid A biosynthesis (KDO)2-(lauroyl)-lipid IVA acyltransferase (lpxM); EC 2.3.1.-
20. (KDO)2-lipid A + ADP-L-glycero-β-D-manno-heptose => Adenosine diphosphate + Hydrogen Ion + heptosyl-Kdo2-lipid A; catalyst: Lipopolysaccharide heptosyltransferase 1 (waaC); EC 2.-.-.-
21. ADP-L-glycero-β-D-manno-heptose + heptosyl-Kdo2-lipid A => Adenosine diphosphate + Hydrogen Ion + (heptosyl)2-Kdo2-lipid A; catalyst: ADP-heptose--LPS heptosyltransferase 2 (waaF); EC 2.-.-.-
22. Uridine diphosphate glucose + (heptosyl)2-Kdo2-lipid A => UDP + Hydrogen Ion + glucosyl-(heptosyl)2-Kdo2-lipid A; catalyst: Lipopolysaccharide core biosynthesis protein rfaG (waaG); EC 2.4.-.-
23. glucosyl-(heptosyl)2-Kdo2-lipid A + Adenosine triphosphate => Adenosine diphosphate + glucosyl-(heptosyl)2-Kdo2-lipid A-phosphate + Hydrogen Ion; catalyst: Lipopolysaccharide core heptose(I) kinase rfaP (waaP); EC 2.7.1.-
24. ADP-L-glycero-β-D-manno-heptose + glucosyl-(heptosyl)2-Kdo2-lipid A-phosphate => Adenosine diphosphate + Hydrogen Ion + glucosyl-(heptosyl)3-Kdo2-lipid A-phosphate; catalyst: Lipopolysaccharide core heptosyltransferase rfaQ (waaQ); EC 2.-.-.-
25. glucosyl-(heptosyl)3-Kdo2-lipid A-phosphate + Adenosine triphosphate => Adenosine diphosphate + Hydrogen Ion + glucosyl-(heptosyl)3-Kdo2-lipid A-bisphosphate; catalyst: Lipopolysaccharide core heptose(II) kinase rfaY (waaY); EC 2.7.1.-
26. UDP-α-D-galactose + glucosyl-(heptosyl)3-Kdo2-lipid A-bisphosphate => galactosyl-glucosyl-(heptosyl)3-Kdo2-lipid A-bisphosphate + UDP + Hydrogen Ion; catalyst: Lipopolysaccharide 1,6-galactosyltransferase (waaB); EC 2.4.1.-
27. galactosyl-glucosyl-(heptosyl)3-Kdo2-lipid A-bisphosphate + Uridine diphosphate glucose => galactosyl-(glucosyl)2-(heptosyl)3-Kdo2-lipid A-bisphosphate + UDP + Hydrogen Ion; catalyst: Lipopolysaccharide 1,3-galactosyltransferase (waaO); EC 2.4.1.44
28. galactosyl-(glucosyl)2-(heptosyl)3-Kdo2-lipid A-bisphosphate + Uridine diphosphate glucose => galactosyl-(glucosyl)3-(heptosyl)3-Kdo2-lipid A-bisphosphate + UDP + Hydrogen Ion; catalyst: Lipopolysaccharide 1,2-glucosyltransferase (waaJ); EC 2.4.1.58
29. ADP-L-glycero-β-D-manno-heptose + galactosyl-(glucosyl)3-(heptosyl)3-Kdo2-lipid A-bisphosphate => Adenosine diphosphate + Hydrogen Ion + lipid A-core; catalyst: Lipopolysaccharide 1,2-N-acetylglucosaminetransferase (waaU); EC 2.4.1.56
30.  lipid A-core [Cytosol] + Adenosine triphosphate [Cytosol] + Water [Cytosol] => Adenosine diphosphate [Cytosol] + Phosphate [Cytosol] + Hydrogen Ion [Cytosol] +  lipid A-core [Periplasmic Space]; catalyst: Lipid A export ATP-binding/permease protein msbA (msbA) in Inner Membrane; EC 3.6.3.-
31. a palmitoleoyl-[acp] + a-Kdo-(2->4)-a-Kdo-(2->6)-lipid IVA => a holo-[acyl-carrier protein] + KDO2-(palmitoleoyl)-lipid IVA; catalyst: Protein ddg (lpxP); EC 2.3.1.-
32. KDO2-(palmitoleoyl)-lipid IVA + myristoyl-[acp] => a holo-[acyl-carrier protein] + KDO2-lipid A, cold adapted; catalyst: Lipid A biosynthesis (KDO)2-(lauroyl)-lipid IVA acyltransferase (lpxM); EC 2.3.1.-

Linked pathways
Pentose Phosphate (SMP0121065) via D-Ribulose 5-phosphate; Glycolysis and Pyruvate Dehydrogenase (SMP0000807) via Fructose 6-phosphate

References
PMID 11013210